Category: ramp
Organism: Homo sapiens
Source: HPMR, functional category of intercellular communication
Parent category: receptor

Members (3):
RAMP1, RAMP2, RAMP3